Inhibition mechanism of antioxidants, cyclosporine A (CsA) and SB203580
Inhibition of cyclophilin A suppresses H2O2‐enhanced replication of HCMV through the p38 MAPK signaling pathway. Jun Xiao, et al. FEBS Open Bio. 2016 Sep;6(9):961-971. PMC5011495, Figure 6

Model for inhibition mechanism of antioxidants, cyclosporine A (CsA) and SB203580. Oxidative stress could enhance human cytomegalovirus (HCMV) replication though ROS/CyPA/p38‐MAPK pathway. However, treatment with antioxidants, CsA or SB203580 to inhibit the molecule involved in this pathway could attenuate the ROS‐upregulated HCMV replication.

Possible Homo sapiens genes, matched automatically to the figure's text: PPIC, PPID, PPIAL4G, PPIAL4A, PPIA, PPIB, PPIL3, MAPK9, MAPK10, MAPK13, PPIF, CWC27, PPIAL4C, MAPK12, PPIL1, MAPK3, MAPK8, MAPK11, PPIH, PPWD1, PPIE, PPIL6, MAPK1, MAPK14, PPIL4, PPIL2
